One lipid class (a kind of Ganglioside GD1a), from SwissLipids.
SMILES: CCCCCCCCCCCCC\C=C\[C@@H](O)[C@H](CO[C@@H]1O[C@H](CO)[C@@H](O[C@@H]2O[C@H](CO)[C@H](O[C@@H]3O[C@H](CO)[C@H](O)[C@H](O[C@@H]4O[C@H](CO)[C@H](O)[C@H](O[C@@]5(C[C@H](O)[C@@H](NC(C)=O)[C@@H](O5)[C@H](O)[C@H](O)CO)C([O-])=O)[C@H]4O)[C@H]3NC(C)=O)[C@H](O[C@@]3(C[C@H](O)[C@@H](NC(C)=O)[C@@H](O3)[C@H](O)[C@H](O)CO)C([O-])=O)[C@H]2O)[C@H](O)[C@H]1O)NC([*])=O

Name of this entry: Ganglioside GD1a (d18:1(4E)).